Primary cilia in preeclamptic placental cells
Primary cilia and their role in preeclampsia. Lingyun Liao, et al. Int J Med Sci. 2025;22(13). PMC12320799, F1

The role of primary cilia in preeclamptic placental cells. Some angiogenic factors or inflammatory cytokines can bind to their corresponding receptors located on the primary cilia, blocking the signaling transduction served by primary cilia. The blocked signaling pathway further abnormally regulates the transcription and protein translation of genes for cell function regulation, such as cell proliferation, migration, tube formation, etc. Abnormalities in primary cilia have been proposed to promote the pathology of preeclampsia
